PANK4 (Homo sapiens): relations recorded in Recon X
These relations were computed from reaction records, so a cited paper may support only one of the underlying steps.

PANK4 catalyses a step that follows the step catalysed by ACAA2 [PMID 1121274, 1679347, 3194209, 6378901, 7649996, 7775433 and 13 more]; ACADM [PMID 1121274, 1679347, 2565344, 3035565, 3194209, 6378901 and 4 more]; ACADS [PMID 1121274, 1679347, 2565344, 3035565, 3194209, 6378901 and 3 more]; ACADVL [PMID 1121274, 1679347, 3194209, 6378901, 8241273, 20195903 and 1 more]; ACAT1 [PMID 676035, 1121274, 1679347, 3194209, 6378901, 8241273]; ACOT2 [PMID 1121274, 1679347, 3194209, 6378901, 8241273, 9153233 and 9 more]; ACOT7 [PMID 1121274, 1679347, 3194209, 6378901, 8241273, 9153233 and 9 more]; ACSL1 [PMID 1121274, 1679347, 3194209, 6378901, 8241273, 9784915 and 3 more]; ACSL3 [PMID 1121274, 1679347, 3194209, 6378901, 8241273, 9784915 and 3 more]; ACSL4 [PMID 1121274, 1679347, 3194209, 6378901, 8241273, 9784915 and 3 more]; ACSL5 [PMID 1121274, 1679347, 3194209, 6378901, 8241273, 9784915 and 3 more]; ACSS1 [PMID 1121274, 1679347, 3194209, 4326157, 6378901, 8241273 and 1 more]; ADH1A [PMID 1121274, 1679347, 3194209, 6378901, 8241273]; ADH1B [PMID 1121274, 1679347, 3194209, 6378901, 8241273]; ADH1C [PMID 1121274, 1679347, 3194209, 6378901, 8241273]; ADH4 [PMID 1121274, 1679347, 3194209, 6378901, 8241273]; ADH5 [PMID 1121274, 1679347, 3194209, 6378901, 8241273]; ADH6 [PMID 1121274, 1679347, 3194209, 6378901, 8241273]; ADH7 [PMID 1121274, 1679347, 3194209, 6378901, 8241273]; ALAS1 [PMID 1121274, 1679347, 2263504, 3194209, 6378901, 8241273]; ALAS2 [PMID 1121274, 1679347, 2263504, 3194209, 6378901, 8241273]; ALDH1B1 [PMID 1121274, 1679347, 3194209, 6378901, 8241273, 12654921]; ALDH2 [PMID 1121274, 1679347, 3194209, 6378901, 8241273, 12654921]; ALDH3A2 [PMID 1121274, 1679347, 3194209, 6378901, 8241273, 12654921]; ALDH6A1 [PMID 1121274, 1527093, 1679347, 3194209, 6378901, 6418146 and 2 more].
PANK4 catalyses a step that follows the step catalysed by ALDH7A1 [PMID 1121274, 1679347, 3194209, 6378901, 8241273, 12654921]; ALDH9A1 [PMID 1121274, 1679347, 3194209, 6378901, 8241273, 12654921]; BCKDHB [PMID 1121274, 1679347, 2699399, 3194209, 6378901, 8241273 and 1 more]; CPT2 [PMID 1121274, 1679347, 3194209, 6378901, 8241273]; CRAT [PMID 1121274, 1679347, 3194209, 3759988, 6378901, 8241273 and 1 more]; CS [PMID 1121274, 1679347, 3194209, 6378901, 8241273, 9933076 and 1 more]; DLD [PMID 1121274, 1679347, 3194209, 6378901, 8241273, 12372595 and 1 more]; ECHS1 [PMID 1121274, 1679347, 3194209, 6378901, 8188708, 8241273 and 3 more]; ENPP1 [PMID 1121274, 1550553, 1651711, 1679347, 3194209, 6378901 and 7 more]; ENTPD1 [PMID 1121274, 1679347, 3194209, 6378901, 7592562, 8241273 and 4 more]; ENTPD3 [PMID 1121274, 1679347, 3194209, 6378901, 7592562, 8241273 and 4 more]; ENTPD8 [PMID 1121274, 1679347, 3194209, 6378901, 7592562, 8241273 and 4 more]; GCAT [PMID 1121274, 1679347, 2263504, 3194209, 6378901, 8241273 and 1 more]; GLYAT [PMID 657530, 1121274, 1679347, 3194209, 3707752, 6378901 and 4 more]; HADH [PMID 1121274, 1679347, 3194209, 6378901, 8241273, 20195903 and 1 more]; HADHB [PMID 1121274, 1679347, 3194209, 6378901, 7649996, 7775433 and 13 more]; HMGCL [PMID 1121274, 1679347, 3194209, 6378901, 8241273, 11129331]; HMGCS2 [PMID 1121274, 1679347, 3194209, 6378901, 7893153, 8241273]; MCAT [PMID 1121274, 1679347, 3194209, 6378901, 8241273, 12882974]; MCCC1 [PMID 1121274, 1679347, 3194209, 6378901, 7059658, 8241273]; MCCC2 [PMID 1121274, 1679347, 3194209, 6378901, 7059658, 8241273]; MLYCD [PMID 1121274, 1679347, 3194209, 6378901, 8241273, 12123667 and 1 more]; NAGS [PMID 1121274, 1679347, 3194209, 6378901, 7126172, 8241273 and 3 more]; PANK1 [PMID 1591235, 5723340, 5914340, 6338006]; PANK2 [PMID 1591235, 5723340, 5914340, 6338006].
PANK4 catalyses a step that follows the step catalysed by PANK3 [PMID 1591235, 5723340, 5914340, 6338006]; PDHA1 [PMID 1121274, 1679347, 3194209, 6378901, 8241273, 12372595 and 1 more]; PDHA2 [PMID 1121274, 1679347, 3194209, 6378901, 8241273, 12372595 and 1 more]; PDHB [PMID 1121274, 1679347, 3194209, 6378901, 8241273, 12372595 and 1 more]; PDHX [PMID 1121274, 1679347, 3194209, 6378901, 8241273, 12372595 and 1 more]; PTS [PMID 1121274, 1550553, 1651711, 1679347, 3194209, 6378901 and 7 more]; SCD [PMID 1121274, 1679347, 3194209, 6378901, 8076640, 8241273 and 1 more]; SCD5 [PMID 1121274, 1679347, 3194209, 6378901, 8076640, 8241273 and 1 more]; SCP2 [PMID 1121274, 1679347, 3194209, 6378901, 8241273, 10706581]; SDS [PMID 34392, 1121274, 1679347, 3194209, 6151837, 6378901 and 5 more]; SLC25A16 [PMID 1121274, 1679347, 3194209, 6378901, 8241273, 14598172]; SPR [PMID 1121274, 1679347, 1735445, 1988962, 2355017, 3194209 and 4 more]; SUCLA2 [PMID 1121274, 1679347, 3194209, 6378901, 8241273, 9765291 and 1 more]; SUCLG1 [PMID 1121274, 1679347, 3194209, 6378901, 8241273, 9765291 and 1 more]; SUCLG2 [PMID 1121274, 1679347, 3194209, 6378901, 8241273, 9765291 and 1 more]; TUBA8 [PMID 1121274, 1679347, 3194209, 6378901, 8188708, 8241273 and 1 more]; VNN1 [PMID 10567687, 11491533]; VNN2 [PMID 10567687, 11491533]; VNN3P [PMID 10567687, 11491533].
PANK4 catalyses a step that precedes the step catalysed by ACAA2 [PMID 1121274, 1679347, 3194209, 6378901, 7649996, 7775433 and 13 more]; ACACB [PMID 1121274, 1679347, 3194209, 6378901, 8241273, 10677481]; ACADM [PMID 1121274, 1679347, 1730577, 1912723, 2565344, 3035565 and 7 more]; ACADS [PMID 1121274, 1679347, 2565344, 3035565, 3194209, 6378901 and 3 more]; ACADVL [PMID 1121274, 1679347, 3194209, 6378901, 8241273, 20195903 and 1 more]; ACAT1 [PMID 676035, 1121274, 1679347, 3194209, 6378901, 8241273]; ACOT2 [PMID 1121274, 1679347, 3194209, 6378901, 8241273, 9153233 and 9 more]; ACOT7 [PMID 1121274, 1679347, 3194209, 6378901, 8241273, 9153233 and 9 more]; ACSL1 [PMID 1121274, 1679347, 3194209, 6378901, 8241273, 9784915 and 3 more]; ACSL3 [PMID 1121274, 1679347, 3194209, 6378901, 8241273, 9784915 and 3 more]; ACSL4 [PMID 1121274, 1679347, 3194209, 6378901, 8241273, 9784915 and 3 more]; ACSL5 [PMID 1121274, 1679347, 3194209, 6378901, 8241273, 9784915 and 3 more]; ACSM1 [PMID 1121274, 1679347, 3194209, 3297476, 6378901, 8241273 and 1 more]; ACSS1 [PMID 1121274, 1679347, 3194209, 4326157, 6378901, 8241273 and 1 more]; ADH1A [PMID 1121274, 1679347, 3194209, 6378901, 8241273]; ADH1B [PMID 1121274, 1679347, 3194209, 6378901, 8241273]; ADH1C [PMID 1121274, 1679347, 3194209, 6378901, 8241273]; ADH4 [PMID 1121274, 1679347, 3194209, 6378901, 8241273]; ADH5 [PMID 1121274, 1679347, 3194209, 6378901, 8241273]; ADH6 [PMID 1121274, 1679347, 3194209, 6378901, 8241273]; ADH7 [PMID 1121274, 1679347, 3194209, 6378901, 8241273]; ALDH1B1 [PMID 1121274, 1679347, 3194209, 6378901, 8241273, 12654921]; ALDH2 [PMID 1121274, 1679347, 3194209, 6378901, 8241273, 12654921]; ALDH3A1 [PMID 1591235, 5723340, 5914340]; ALDH3A2 [PMID 1121274, 1679347, 3194209, 6378901, 8241273, 12654921].
PANK4 catalyses a step that precedes the step catalysed by ALDH6A1 [PMID 1121274, 1527093, 1679347, 3194209, 6378901, 6418146 and 2 more]; ALDH7A1 [PMID 1121274, 1679347, 3194209, 6378901, 8241273, 12654921]; ALDH9A1 [PMID 1121274, 1591235, 1679347, 3194209, 5723340, 5914340 and 3 more]; BCKDHA [PMID 1121274, 1429740, 1679347, 2914958, 3194209, 6378901 and 1 more]; BCKDHB [PMID 1121274, 1429740, 1679347, 2699399, 2914958, 3194209 and 3 more]; CPT2 [PMID 1121274, 1528846, 1679347, 1988962, 3194209, 6378901 and 2 more]; CRAT [PMID 1121274, 1679347, 3194209, 3759988, 6378901, 8241273 and 1 more]; CS [PMID 1121274, 1679347, 3194209, 6378901, 8241273, 9933076 and 1 more]; DBT [PMID 1121274, 1429740, 1679347, 2914958, 3194209, 6378901 and 1 more]; DLD [PMID 1121274, 1429740, 1542694, 1679347, 2914958, 3194209 and 4 more]; DLST [PMID 1121274, 1542694, 1679347, 3194209, 6378901, 8241273]; ECHS1 [PMID 1121274, 1679347, 1730577, 1912723, 3194209, 6378901 and 4 more]; ENPP1 [PMID 1121274, 1550553, 1651711, 1679347, 3194209, 6378901 and 7 more]; ENTPD1 [PMID 1121274, 1679347, 3194209, 6378901, 7592562, 8241273]; ENTPD3 [PMID 1121274, 1679347, 3194209, 6378901, 7592562, 8241273]; ENTPD8 [PMID 1121274, 1679347, 3194209, 6378901, 7592562, 8241273]; GCAT [PMID 1121274, 1679347, 3194209, 6378901, 8241273, 10712613]; GLYAT [PMID 657530, 1121274, 1679347, 3194209, 3707752, 6378901 and 4 more]; GMPS [PMID 1121274, 1679347, 3194209, 4073493, 6378901, 8241273]; HADH [PMID 1121274, 1679347, 3194209, 6378901, 8241273, 20195903 and 1 more]; HADHB [PMID 1121274, 1679347, 3194209, 6378901, 7649996, 7775433 and 13 more]; HMGCS2 [PMID 1121274, 1679347, 3194209, 6378901, 7893153, 8241273]; MCAT [PMID 1121274, 1679347, 3194209, 6378901, 8241273, 12882974]; MCCC1 [PMID 1121274, 1679347, 3194209, 6378901, 7059658, 8241273]; MCCC2 [PMID 1121274, 1679347, 3194209, 6378901, 7059658, 8241273].
PANK4 catalyses a step that precedes the step catalysed by NAGS [PMID 1121274, 1679347, 3194209, 6378901, 7126172, 8241273 and 3 more]; OGDH [PMID 1121274, 1542694, 1679347, 3194209, 6378901, 8241273]; PANK1 [PMID 1591235, 5723340, 5914340, 6338006]; PANK2 [PMID 1591235, 5723340, 5914340, 6338006]; PANK3 [PMID 1591235, 5723340, 5914340, 6338006]; PDHA1 [PMID 1121274, 1679347, 3194209, 6378901, 8241273, 12372595 and 1 more]; PDHA2 [PMID 1121274, 1679347, 3194209, 6378901, 8241273, 12372595 and 1 more]; PDHB [PMID 1121274, 1679347, 3194209, 6378901, 8241273, 12372595 and 1 more]; PDHX [PMID 1121274, 1542694, 1679347, 3194209, 6378901, 8241273 and 2 more]; PPCS [PMID 11923312]; PTS [PMID 1121274, 1550553, 1651711, 1679347, 3194209, 6378901 and 7 more]; RPL36A [PMID 11923312, 12906824, 15893380]; SCD [PMID 1121274, 1679347, 3194209, 6378901, 8076640, 8241273 and 1 more]; SCD5 [PMID 1121274, 1679347, 3194209, 6378901, 8076640, 8241273 and 1 more]; SCP2 [PMID 1121274, 1679347, 3194209, 6378901, 8241273, 10706581]; SDS [PMID 34392, 1121274, 1679347, 3194209, 6151837, 6378901 and 5 more]; SLC25A16 [PMID 1121274, 1679347, 3194209, 6378901, 8241273, 14598172]; SPR [PMID 1121274, 1679347, 1735445, 1988962, 2355017, 3194209 and 4 more]; SUCLA2 [PMID 1121274, 1679347, 3194209, 6378901, 8241273, 9765291 and 1 more]; SUCLG1 [PMID 1121274, 1679347, 3194209, 6378901, 8241273, 9765291 and 1 more]; SUCLG2 [PMID 1121274, 1679347, 3194209, 6378901, 8241273, 9765291 and 1 more].
PANK4 controls consumption of (S)-3-hydroxydecanoyl-CoA [PMID 1550553, 1651711, 7150615, 8188243, 8687463, 9553139 and 2 more]; 3-oxodecanoyl-CoA [PMID 1550553, 1651711, 7150615, 8188243, 8687463, 9553139 and 2 more]; 3-oxolauroyl-CoA [PMID 1121274, 1679347, 3194209, 6378901, 8241273]; 3alpha,7alpha,12alpha-trihydroxy-5beta-cholestan-26-al [PMID 1591235, 5723340, 5914340]; 3alpha,7alpha-dihydroxy-5beta-cholest-24-enoyl-CoA [PMID 1591235, 6338006]; acetyl-CoA(4-) [PMID 1121274, 1679347, 3194209, 6378901, 8241273]; coenzyme A(4-) [PMID 1121274, 1679347, 3194209, 6378901, 8241273]; decanoyl-CoA(4-) [PMID 1121274, 1679347, 3194209, 6378901, 8241273]; pantothenic acid.
PANK4 controls production of (R)-4'-phosphonatopantothenate(3-); (S)-3-hydroxydecanoyl-CoA [PMID 1550553, 1651711, 7150615, 8188243, 8687463, 9553139 and 2 more]; 3-oxodecanoyl-CoA [PMID 1550553, 1651711, 7150615, 8188243, 8687463, 9553139 and 2 more]; 3-oxolauroyl-CoA [PMID 1121274, 1679347, 3194209, 6378901, 8241273]; 3alpha,7alpha,12alpha-trihydroxy-5beta-cholestan-26-al [PMID 1591235, 6338006]; 3alpha,7alpha,12alpha-trihydroxy-5beta-cholestan-26-oic acid [PMID 1591235, 5723340, 5914340]; acetyl-CoA(4-) [PMID 1121274, 1679347, 3194209, 6378901, 8241273]; coenzyme A(4-) [PMID 1121274, 1679347, 3194209, 6378901, 8241273]; decanoyl-CoA(4-) [PMID 1121274, 1679347, 3194209, 6378901, 8241273].